2-(2,4,5-Trimethoxyphenyl)-5,6,7,8-tetramethoxy-4H-1-benzopyran-4-one
KEGG compound C14942

Properties
Formula: C22H24O9
Exact mass: 432.1420
Mol weight: 432.42

Classification
Lipids > PK  Polyketides > PK12 Flavonoids > PK1211 Flavones and Flavonols
Phytochemical compounds > Flavonoids > Flavonoids > Flavones

Cross-references
CAS: 70460-31-0
PubChem: 17395940
ChEBI: 79466
LIPIDMAPS: LMPK12111503
KNApSAcK: C00003969
NIKKAJI: J2.790.750D
